RPL8: innate immunity interactions
Curated in InnateDB. Organism: Homo sapiens.

EEB physically associates with RPL8 (physical association). anti bait coimmunoprecipitation, epithelial cell, prostate gland, PMID 24457600